Pathway figure: Nelfinavir inhibits the Nrf1-dependent synthesis of proteasome subunits and inhibits the proteasome, leading to accumulation of misfolded proteins that activate IRE1A and PERK arms of the UPR
Paper: The Anti-Cancer Properties of the HIV Protease Inhibitor Nelfinavir. Mahbuba R. Subeha, et al. Cancers (Basel). 2020 Nov;12(11):3437. PMC7699465, F1
Automatic matches of the figure's words to Homo sapiens gene names (unchecked): NRF1, HIF1A, MDM2, RET, SMAD2, ATF6, STAT3, MITF, EIF2A, ATF4, SESN2, TRIB3, MTOR, CDK2, CDC25A, PCNA
Automatic matches of the figure's words to Mus musculus gene names (unchecked): Nrf1, Hif1a, Mdm2, Ret, Smad2, Atf6, Stat3, Mitf, Eif2a, Atf4, Bc1, Sesn2, Trib3, Mtor, Cdk2, Cdc25a, Pcna

Caption: (A) Nelfinavir inhibits the Nrf1-dependent synthesis of proteasome subunits and inhibits the proteasome, leading to accumulation of misfolded proteins that activate IRE1α and PERK arms of the UPR. PERK activation leads to modulation of protein synthesis and cell death. Nelfinavir also inhibits S2P in the Golgi apparatus causing accumulation of un-cleaved ATF6 and SREBP. (B) Nelfinavir activates autophagy by inhibiting mTOR and by activating eEF2K; however, nelfinavir-mediated inhibition of calpain may impair autophagy as well. (C) Nelfinavir can inhibit HSP90 and its interaction with client proteins Akt, RET and HSP70. Nelfinavir can also cause inhibition of P-gp efflux pump and receptor protein tyrosine kinase (RPTK). Inhibition of the PI3K–Akt pathway leads to inhibition of VEGF hindering angiogenesis. (D) Nelfinavir inhibits phosphatase CReP, STAT3, MMP-2/9, and the SMAD2 pathway. (E) Nelfinavir promotes DNA damage and can lead to cell cycle arrest by modulating components of cell cycle. (F) Nelfinavir increases the expression of DR4/5 to enhance TRAIL sensitivity and activates the extrinsic apoptotic pathway. Nelfinavir also inhibits the MAPK pathway. (G) Nelfinavir decreases the mitochondrial membrane potential and activates the intrinsic apoptotic cascade. Nelfinavir also inhibits glutathione to increase the production of ROS, leading to cell cycle arrest. Nelfinavir-mediated translocation of the apoptosis-inducing factor (AIF) from the mitochondria to the nucleus contributes to cell death. (H) Nelfinavir inhibits the expression of anti-apoptotic proteins facilitating apoptosis and contributing to caspase-independent cell death.
